CA5B (Homo sapiens): relations recorded in Comparative Toxicogenomics Database

CA5B is affected by 17beta-estradiol [PMID 31614463]; 4,4'-sulfonyldiphenol [PMID 31601247, 34186270]; Arsenic [PMID 25304211]; Bisphenol B [PMID 34186270]; acetazolamide; all-trans-retinoic acid [PMID 33167477]; arsenite(3-) [PMID 23974009]; atrazine [PMID 22378314]; benzo[a]pyrene [PMID 27901495]; bisphenol A [PMID 34186270]; bisphenol F [PMID 34186270]; butanal [PMID 26079696]; folic acid [PMID 21867686]; methylmercury chloride [PMID 28001369]; oryzalin; ozone [PMID 35430440]; perfluorooctanoic acid [PMID 36326898]; silicon dioxide [PMID 23806026]; sunitinib [PMID 31533062]; thapsigargin [PMID 22378314]; triclosan [PMID 30510588]; tunicamycin [PMID 22378314]; valproic acid [PMID 28001369].